Automatic matches of the figure's words to Homo sapiens gene names (unchecked): APC, TP53, KRAS, SMAD4, PIK3CA, TGFBR2, BAX, BRAF, PTEN, CTNNB1, MLH1, EGFR

Caption: In the progression of colon cancer, genetic alterations target the genes that are identified at the top of the diagram. The microsatellite instability (MSI) pathway is initiated by mismatch-repair (MMR) gene mutation or by aberrant MLH1 methylation and is further associated with downstream mutations in TGFBR2 and BAX. Aberrant MLH1 methylation and BRAF mutation are each associated with the serratedadenoma pathway. The question mark indicates that genetic or epigenetic changes specific to metastatic progression have not been identified. Key growth factor pathways that are altered during colon neoplasia are shown at the bottom of the diagram. CIN denotes chromosomal instability, EGFR epidermal growth factor receptor, 15-PGDH 15-prostaglandin dehydrogenase, and TGF-β transforming growth factor β.
Paper: Molecular Origins of Cancer. Sanford D. Markowitz, et al. N Engl J Med. ;361(25):2449-2460. PMC2843693, F2
Pathway figure: Molecular Origins of Cancer
